# RFPL4B
Organism: Homo sapiens
Identifier: Q6ZWI9
Protein name: Ret finger protein-like 4B

Regulation collected from pathway and interaction resources:
- BIRC6+RPS27A complex activates RFPL4B [SIGNOR; PMID 34199813]
- BIRC6+UBA52 complex activates RFPL4B [SIGNOR; PMID 34199813]
- BIRC6+UBB complex activates RFPL4B [SIGNOR; PMID 34199813]
- BIRC6+UBC complex activates RFPL4B [SIGNOR; PMID 34199813]
- RPS27A+UBE2A complex activates RFPL4B [SIGNOR; PMID 34199813]
- RPS27A+UBE2B complex activates RFPL4B [SIGNOR; PMID 34199813]
- RPS27A+UBE2C complex activates RFPL4B [SIGNOR; PMID 34199813]
- RPS27A+UBE2D1 complex activates RFPL4B [SIGNOR; PMID 34199813]
- RPS27A+UBE2D2 complex activates RFPL4B [SIGNOR; PMID 34199813]
- RPS27A+UBE2D3 complex activates RFPL4B [SIGNOR; PMID 34199813]
- RPS27A+UBE2D4 complex activates RFPL4B [SIGNOR; PMID 34199813]
- RPS27A+UBE2E1 complex activates RFPL4B [SIGNOR; PMID 34199813]
- RPS27A+UBE2E2 complex activates RFPL4B [SIGNOR; PMID 34199813]
- RPS27A+UBE2E3 complex activates RFPL4B [SIGNOR; PMID 34199813]
- RPS27A+UBE2G1 complex activates RFPL4B [SIGNOR; PMID 34199813]
- RPS27A+UBE2G2 complex activates RFPL4B [SIGNOR; PMID 34199813]
- RPS27A+UBE2H complex activates RFPL4B [SIGNOR; PMID 34199813]
- RPS27A+UBE2I complex activates RFPL4B [SIGNOR; PMID 34199813]
- RPS27A+UBE2J1 complex activates RFPL4B [SIGNOR; PMID 34199813]
- RPS27A+UBE2J2 complex activates RFPL4B [SIGNOR; PMID 34199813]
- RPS27A+UBE2K complex activates RFPL4B [SIGNOR; PMID 34199813]
- RPS27A+UBE2L3 complex activates RFPL4B [SIGNOR; PMID 34199813]
- RPS27A+UBE2L5 complex activates RFPL4B [SIGNOR; PMID 34199813]
- RPS27A+UBE2L6 complex activates RFPL4B [SIGNOR; PMID 34199813]
- RPS27A+UBE2M complex activates RFPL4B [SIGNOR; PMID 34199813]
- RPS27A+UBE2N complex activates RFPL4B [SIGNOR; PMID 34199813]
- RPS27A+UBE2NL complex activates RFPL4B [SIGNOR; PMID 34199813]
- RPS27A+UBE2Q1 complex activates RFPL4B [SIGNOR; PMID 34199813]
- RPS27A+UBE2Q2 complex activates RFPL4B [SIGNOR; PMID 34199813]
- RPS27A+UBE2R2 complex activates RFPL4B [SIGNOR; PMID 34199813]
- RPS27A+UBE2S complex activates RFPL4B [SIGNOR; PMID 34199813]
- RPS27A+UBE2T complex activates RFPL4B [SIGNOR; PMID 34199813]
- RPS27A+UBE2U complex activates RFPL4B [SIGNOR; PMID 34199813]
- RPS27A+UBE2V1 complex activates RFPL4B [SIGNOR; PMID 34199813]
- RPS27A+UBE2V2 complex activates RFPL4B [SIGNOR; PMID 34199813]
- RPS27A+UBE2W complex activates RFPL4B [SIGNOR; PMID 34199813]
- RPS27A+UBE2Z complex activates RFPL4B [SIGNOR; PMID 34199813]
- UBA52+UBE2A complex activates RFPL4B [SIGNOR; PMID 34199813]
- UBA52+UBE2B complex activates RFPL4B [SIGNOR; PMID 34199813]
- UBA52+UBE2C complex activates RFPL4B [SIGNOR; PMID 34199813]
- UBA52+UBE2D1 complex activates RFPL4B [SIGNOR; PMID 34199813]
- UBA52+UBE2D2 complex activates RFPL4B [SIGNOR; PMID 34199813]
- UBA52+UBE2D3 complex activates RFPL4B [SIGNOR; PMID 34199813]
- UBA52+UBE2D4 complex activates RFPL4B [SIGNOR; PMID 34199813]
- UBA52+UBE2E1 complex activates RFPL4B [SIGNOR; PMID 34199813]
- UBA52+UBE2E2 complex activates RFPL4B [SIGNOR; PMID 34199813]
- UBA52+UBE2E3 complex activates RFPL4B [SIGNOR; PMID 34199813]
- UBA52+UBE2G1 complex activates RFPL4B [SIGNOR; PMID 34199813]
- UBA52+UBE2G2 complex activates RFPL4B [SIGNOR; PMID 34199813]
- UBA52+UBE2H complex activates RFPL4B [SIGNOR; PMID 34199813]
- UBA52+UBE2I complex activates RFPL4B [SIGNOR; PMID 34199813]
- UBA52+UBE2J1 complex activates RFPL4B [SIGNOR; PMID 34199813]
- UBA52+UBE2J2 complex activates RFPL4B [SIGNOR; PMID 34199813]
- UBA52+UBE2K complex activates RFPL4B [SIGNOR; PMID 34199813]
- UBA52+UBE2L3 complex activates RFPL4B [SIGNOR; PMID 34199813]
- UBA52+UBE2L5 complex activates RFPL4B [SIGNOR; PMID 34199813]
- UBA52+UBE2L6 complex activates RFPL4B [SIGNOR; PMID 34199813]
- UBA52+UBE2M complex activates RFPL4B [SIGNOR; PMID 34199813]
- UBA52+UBE2N complex activates RFPL4B [SIGNOR; PMID 34199813]
- UBA52+UBE2NL complex activates RFPL4B [SIGNOR; PMID 34199813]
- UBA52+UBE2Q1 complex activates RFPL4B [SIGNOR; PMID 34199813]
- UBA52+UBE2Q2 complex activates RFPL4B [SIGNOR; PMID 34199813]
- UBA52+UBE2R2 complex activates RFPL4B [SIGNOR; PMID 34199813]
- UBA52+UBE2S complex activates RFPL4B [SIGNOR; PMID 34199813]
- UBA52+UBE2T complex activates RFPL4B [SIGNOR; PMID 34199813]
- UBA52+UBE2U complex activates RFPL4B [SIGNOR; PMID 34199813]
- UBA52+UBE2V1 complex activates RFPL4B [SIGNOR; PMID 34199813]
- UBA52+UBE2V2 complex activates RFPL4B [SIGNOR; PMID 34199813]
- UBA52+UBE2W complex activates RFPL4B [SIGNOR; PMID 34199813]
- UBA52+UBE2Z complex activates RFPL4B [SIGNOR; PMID 34199813]
- UBB+UBE2A complex activates RFPL4B [SIGNOR; PMID 34199813]
- UBB+UBE2B complex activates RFPL4B [SIGNOR; PMID 34199813]
- UBB+UBE2C complex activates RFPL4B [SIGNOR; PMID 34199813]
- UBB+UBE2D1 complex activates RFPL4B [SIGNOR; PMID 34199813]
- UBB+UBE2D2 complex activates RFPL4B [SIGNOR; PMID 34199813]
- UBB+UBE2D3 complex activates RFPL4B [SIGNOR; PMID 34199813]
- UBB+UBE2D4 complex activates RFPL4B [SIGNOR; PMID 34199813]
- UBB+UBE2E1 complex activates RFPL4B [SIGNOR; PMID 34199813]
- UBB+UBE2E2 complex activates RFPL4B [SIGNOR; PMID 34199813]
- UBB+UBE2E3 complex activates RFPL4B [SIGNOR; PMID 34199813]
- UBB+UBE2G1 complex activates RFPL4B [SIGNOR; PMID 34199813]
- UBB+UBE2G2 complex activates RFPL4B [SIGNOR; PMID 34199813]
- UBB+UBE2H complex activates RFPL4B [SIGNOR; PMID 34199813]
- UBB+UBE2I complex activates RFPL4B [SIGNOR; PMID 34199813]
- UBB+UBE2J1 complex activates RFPL4B [SIGNOR; PMID 34199813]
- UBB+UBE2J2 complex activates RFPL4B [SIGNOR; PMID 34199813]
- UBB+UBE2K complex activates RFPL4B [SIGNOR; PMID 34199813]
- UBB+UBE2L3 complex activates RFPL4B [SIGNOR; PMID 34199813]
- UBB+UBE2L5 complex activates RFPL4B [SIGNOR; PMID 34199813]
- UBB+UBE2L6 complex activates RFPL4B [SIGNOR; PMID 34199813]
- UBB+UBE2M complex activates RFPL4B [SIGNOR; PMID 34199813]
- UBB+UBE2N complex activates RFPL4B [SIGNOR; PMID 34199813]
- UBB+UBE2NL complex activates RFPL4B [SIGNOR; PMID 34199813]
- UBB+UBE2Q1 complex activates RFPL4B [SIGNOR; PMID 34199813]
- UBB+UBE2Q2 complex activates RFPL4B [SIGNOR; PMID 34199813]
- UBB+UBE2R2 complex activates RFPL4B [SIGNOR; PMID 34199813]
- UBB+UBE2S complex activates RFPL4B [SIGNOR; PMID 34199813]
- UBB+UBE2T complex activates RFPL4B [SIGNOR; PMID 34199813]
- UBB+UBE2U complex activates RFPL4B [SIGNOR; PMID 34199813]
- UBB+UBE2V1 complex activates RFPL4B [SIGNOR; PMID 34199813]
- UBB+UBE2V2 complex activates RFPL4B [SIGNOR; PMID 34199813]
- UBB+UBE2W complex activates RFPL4B [SIGNOR; PMID 34199813]
- UBB+UBE2Z complex activates RFPL4B [SIGNOR; PMID 34199813]
- UBC+UBE2A complex activates RFPL4B [SIGNOR; PMID 34199813]
- UBC+UBE2B complex activates RFPL4B [SIGNOR; PMID 34199813]
- UBC+UBE2C complex activates RFPL4B [SIGNOR; PMID 34199813]
- UBC+UBE2D1 complex activates RFPL4B [SIGNOR; PMID 34199813]
- UBC+UBE2D2 complex activates RFPL4B [SIGNOR; PMID 34199813]
- UBC+UBE2D3 complex activates RFPL4B [SIGNOR; PMID 34199813]
- UBC+UBE2D4 complex activates RFPL4B [SIGNOR; PMID 34199813]
- UBC+UBE2E1 complex activates RFPL4B [SIGNOR; PMID 34199813]
- UBC+UBE2E2 complex activates RFPL4B [SIGNOR; PMID 34199813]
- UBC+UBE2E3 complex activates RFPL4B [SIGNOR; PMID 34199813]
- UBC+UBE2G1 complex activates RFPL4B [SIGNOR; PMID 34199813]
- UBC+UBE2G2 complex activates RFPL4B [SIGNOR; PMID 34199813]
- UBC+UBE2H complex activates RFPL4B [SIGNOR; PMID 34199813]
- UBC+UBE2I complex activates RFPL4B [SIGNOR; PMID 34199813]
- UBC+UBE2J1 complex activates RFPL4B [SIGNOR; PMID 34199813]
- UBC+UBE2J2 complex activates RFPL4B [SIGNOR; PMID 34199813]
- UBC+UBE2K complex activates RFPL4B [SIGNOR; PMID 34199813]
- UBC+UBE2L3 complex activates RFPL4B [SIGNOR; PMID 34199813]
- UBC+UBE2L5 complex activates RFPL4B [SIGNOR; PMID 34199813]
- UBC+UBE2L6 complex activates RFPL4B [SIGNOR; PMID 34199813]
- UBC+UBE2M complex activates RFPL4B [SIGNOR; PMID 34199813]
- UBC+UBE2N complex activates RFPL4B [SIGNOR; PMID 34199813]
- UBC+UBE2NL complex activates RFPL4B [SIGNOR; PMID 34199813]
- UBC+UBE2Q1 complex activates RFPL4B [SIGNOR; PMID 34199813]
- UBC+UBE2Q2 complex activates RFPL4B [SIGNOR; PMID 34199813]
- UBC+UBE2R2 complex activates RFPL4B [SIGNOR; PMID 34199813]
- UBC+UBE2S complex activates RFPL4B [SIGNOR; PMID 34199813]
- UBC+UBE2T complex activates RFPL4B [SIGNOR; PMID 34199813]
- UBC+UBE2U complex activates RFPL4B [SIGNOR; PMID 34199813]
- UBC+UBE2V1 complex activates RFPL4B [SIGNOR; PMID 34199813]
- UBC+UBE2V2 complex activates RFPL4B [SIGNOR; PMID 34199813]
- UBC+UBE2W complex activates RFPL4B [SIGNOR; PMID 34199813]
- UBC+UBE2Z complex activates RFPL4B [SIGNOR; PMID 34199813]

Intercellular roles and location: intracellular